Organism: Homo sapiens

Complexes listed under this subunit:
- [this subunit] x2 [PDB; PDB:6kyr, PDB:7kxw, PDB:7kx6, PDB:5jzn, PDB:7f3g, PDB:5jzj, PDB:7kx8, PDB:6kyq]

Subunit: DCLK1